Caption: Pain transmission starts with a noxious stimulus in the peripheral tissue, which is detected by various types of nociceptive receptors, such as TRPV for heat perception and TRPA for cold sensation. T-type calcium channels, voltage-gated sodium channels (Navs), and voltage-gated potassium channels (Kvs) participate in nociceptive neural transmission. The nociceptive information travels through the primary afferent neurons to the dorsal horn neurons, where presynaptic N-type and T-type calcium channels participate in neurotransmitter release, and the postsynaptic glutamate receptors AMPA and NMDA transmit pain sensation through the spinothalamic tract to the thalamus and the somatosensory cortex. Neuropathic pain can appear as a direct or indirect nerve damage, lesion, or disease that affects the somatosensory nervous system (periphery and/or central part). The pain sensation can appear as a response to noxious or non-noxious stimuli. The molecular mechanism involves a hyperexcitation of the somatosensory neurons through ionic channel dysfunction expressed in the neurons. The hydrogen sulfide (H2S) modulator in the pathway can interact with various ion channels, where the H2S/T-type calcium channel pathway represents an important pharmacological target.
Paper: T-type calcium channel modulation by hydrogen sulfide in neuropathic pain conditions. Maricruz Rangel-Galván, et al. Front Pharmacol. 2023;14:1212800. PMC10387653, F1
Pathway figure: T-type calcium channel modulation by hydrogen sulfide in neuropathic pain conditions
